Organism: Escherichia coli K-12 MG1655
Location: Cell inner membrane; Multi-pass membrane protein
General function: Involved in amino acid transmembrane transporter activity
Specific function: Involved in transporting tyrosine across the cytoplasmic membrane

Metabolites
Hydrogen ion; L-Tyrosine

Gene Ontology
Component: cell part; integral to membrane; integral to plasma membrane; intrinsic to membrane; membrane; membrane part
Function: active transmembrane transporter activity; amine transmembrane transporter activity; amino acid transmembrane transporter activity; aromatic amino acid transmembrane transporter activity; transmembrane transporter activity; transporter activity
Process: amine transport; amino acid transport; aromatic amino acid transport; establishment of localization; transport

References
PMID 9278503, PMID 15919996, PMID 16738553, PMID 9097040, PMID 3049553

Protein: Tyrosine-specific transport protein (tyrP, b1907, UniProt P0AAD4); also called Tyrosine permease